Cdk16 (MGI:MGI:97516)
GO-CAM causal activity model. Organism: Mus musculus.

Annotated activities:
- Cdk16 acts causally upstream of or within neuron projection development [PMID 20534669]
- Cdk16 has protein binding; input Ccnyl1 [PMID 26305884]